AIM2: innate immunity interactions
Curated in InnateDB. Organism: Homo sapiens.

AIM2 physically associates with AIM2 (physical association; AIM2 as self, AIM2 as self). anti tag coimmunoprecipitation, epithelial cell, embryonic kidney cell line, PMID 15582594
Complex of 3 interactors (physical association). anti bait coimmunoprecipitation, endothelial cell, microvascular endothelial cell, PMID 21575908
IRF1 interacts with AIM2 (physical association; AIM2 dna). chromatin immunoprecipitation assay, B cell, plasmacytoma cell line, PMID 20421211
POPDC3 interacts with AIM2 (physical association). pull down, PMID 24531343; anti tag coimmunoprecipitation, epithelial cell, embryonic kidney cell line, PMID 24531343
PRDM1 interacts with AIM2 (physical association; AIM2 dna). chromatin immunoprecipitation assay, B cell, plasmacytoma cell line, PMID 20421211; electrophoretic mobility supershift assay, fibroblast, kidney, PMID 20421211
PYCARD interacts with AIM2 (physical association). anti tag coimmunoprecipitation, kidney cell line, PMID 19158675; coimmunoprecipitation, monocyte, peripheral blood, PMID 19158675; pull down, PMID 19158676; anti bait coimmunoprecipitation, monocyte, peripheral blood, PMID 19158676; anti tag coimmunoprecipitation, PMID 24237704